SP2: pathway-derived functional interactions
Reactome functional interaction network. Organism: Homo sapiens.

- SP2 acts on [expression control] CAMTA1, CCND1, CCNL2, CD14, CD7, CEACAM1, CREB3, DHFR, DIDO1, GATAD2A, GLI4, HBP1, KAT6B, KDM1A, KHSRP, MAT2A, MDM4, NFE2L1, PAEP, PAPSS1, PAPSS2, PCBP2, PLP1, RFX1, RPL10, SIN3A, SMARCD1, TCERG1, THAP7, YBX1, ZBTB3, ZKSCAN1, ZKSCAN4, ZKSCAN5, ZKSCAN8, ZNF143, ZNF16, ZNF251, ZNF3, ZNF35, ZNF394, ZNF595, ZNF696, ZNF718, ZNF768, ZNF787, ZNF789, ZSCAN12, ZSCAN25, ZSCAN26, ZSCAN30.
- SP2 acts on and is acted on by [expression control] SP1.
- SP2 is acted on by [expression control] FOS, GABPA, IRF3, NFYA, NFYB.